Pathway: oxalate degradation
Organism: Bradyrhizobium sp. (strain ORS 278)

Class: Metabolic intermediate degradation

Sub-pathway: CO(2) and formate from oxalate
Step 1 of 2: Formyl-CoA:oxalate CoA-transferase, gene frc (BRADO4956), UniProt A4YXN2, EC 2.8.3.16
  formyl-CoA + oxalate = oxalyl-CoA + formate [RHEA:16545]
  Function: Involved in the catabolism of oxalate and in the adapatation to low pH via the induction of the oxalate-dependent acid tolerance response (ATR). Catalyzes the transfer of the CoA moiety from formyl-CoA to oxalate (By similarity).
  Evidence for the pathway: by sequence model
